ATM- and ATR-mediated pathways in the presence of damaged DNA
Understanding DNA Damage Response and DNA Repair in Multiple Myeloma. Cole Petrilla, et al. Cancers (Basel). 2023 Aug;15(16). PMC10453069, F2

ATM- and ATR-mediated pathways in the presence of damaged DNA. (a) The ATM signaling pathway responds to DNA double-strand breaks (DSBs), which cause the inactive ATM to split into active ATM monomers to start a phosphorylation cascade. This event recruits other signaling proteins, such as CHK2 and TP53, to allow for DNA damage repair or apoptosis and senescence if the damage is too severe. (b) The ATR pathway is activated in times of replicative stress caused by DNA single-strand breaks (SSBs), lack of nucleotide bases, and stalls at the replication fork. The subsequent binding of replication protein A2 (RPA32) to the replication fork allows a phosphorylation cascade of ATR and CHK1 to happen, leading to cell cycle arrest by CDC25-mediated CDK1 activation to ensue DNA fidelity. p = phosphorylation

Automatic matches of the figure's words to Homo sapiens gene names (unchecked): ATM, H2AX, ATR, TOPBP1, WEE1, TP53, TP73, CDK1
